PRMT8 (Homo sapiens): relations recorded in HumanCyc
Pathway Commons derived these pairs by rule from the database's reactions. Any PMIDs belong to those reactions, and may not test the pair.

PRMT8 catalyses a step that follows the step catalysed by ADPRH [PMID 17925405]; KDM3A [PMID 16603237, 17925405, 27337104]; KDM5C [PMID 17925405, 27337104]; KDM6B [PMID 17925405, 27337104]; MAT1A [PMID 9175157, 17925405]; MAT2A [PMID 9175157, 17925405]; MAT2B [PMID 9175157, 17925405]; PARK7 [PMID 17925405, 25416785].
PRMT8 catalyses a step that precedes the step catalysed by AHCY [PMID 17925405, 18769049]; AHCYL1 [PMID 17925405]; AHCYL2 [PMID 17925405]; KDM3A [PMID 16603237, 17925405, 27337104]; KDM5C [PMID 17925405, 27337104]; KDM6B [PMID 17925405, 27337104].
PRMT8 controls consumption of S-adenosyl-L-methionine zwitterion [PMID 17925405].
PRMT8 controls production of S-adenosyl-L-homocysteine zwitterion [PMID 17925405].